YNCQ0004W (SGD:S000007318)
GO-CAM causal activity model. Organism: Saccharomyces cerevisiae S288C.

Annotated activities:
- YNCQ0004W acts in mitochondrial translational elongation [curator inference: PMID 9023104]
- YNCQ0004W has triplet codon-amino acid adaptor activity [match to sequence model: PMID 9023104]
Other statements:
- YNCQ0004W (located in mitochondrion) [curator inference: PMID 9023104]